Type: protein
Organism: Homo sapiens

Curated causal relations that act on it:
1. Ub:E2 (complex: E2 conjugating enzyme, Ubiquitin) up-regulates the activity of [this protein] by ubiquitination.
  Evidence (PMID 34199813; Homo sapiens): The ubiquitination process is mediated sequentially by three classes of enzymes consisting of a Ub-activating enzyme E1, a Ub-conjugating enzyme E2, and a Ub ligase E3. Ub is first activated by E1 in an adenosine 5′-triphosphate (ATP)-dependent manner t

Regulated entity: TRIM31
Identifier: Q9BZY9
Protein name: E3 ubiquitin-protein ligase TRIM31